MNXR185687: reaction in the MetaNetX namespace

Reaction: diphosphate (MNXM11) + H(+) (MNXM1) + AMP (MNXM728294) + baumannoferrin A (MNXM818901) = 2-oxoglutarate (MNXM1368744) + ATP (MNXM3) + N5-2,4-diaminobutanoate-N1-citryl-N3-dec-2-enoyl-N3-hydroxy-1,3-diaminopropane (MNXM818908)
Mass and charge balanced.
Compounds:
- diphosphate (MNXM11; chebi:33019), HO7P2, charge -3, SMILES [H]OP(=O)([O-])OP(=O)([O-])[O-]
- H(+) (MNXM1; mnx:PROTON), H, charge 1, SMILES [H+]
- AMP (MNXM728294; chebi:456215), C10H12N5O7P, charge -2, SMILES NC1=NC=NC2=C1N=CN2[C@@H]1O[C@H](COP(=O)([O-])[O-])[C@@H](O)[C@H]1O
- baumannoferrin A (MNXM818901; metacycM:CPD-21009), C28H41N4O13, charge -3, SMILES CCCCCCC/C=C/C(=O)N(O)CCCNC(=O)CC(O)(CC(=O)NCCC(C(=O)[O-])N1C(=O)CCC1(O)C(=O)[O-])C(=O)[O-]
- 2-oxoglutarate (MNXM1368744; chebi:16810), C5H4O5, charge -2, SMILES O=C([O-])CCC(=O)C(=O)[O-]
- ATP (MNXM3; chebi:30616), C10H12N5O13P3, charge -4, SMILES NC1=NC=NC2=C1N=CN2[C@@H]1O[C@H](COP(=O)([O-])OP(=O)([O-])OP(=O)([O-])[O-])[C@@H](O)[C@H]1O
- N5-2,4-diaminobutanoate-N1-citryl-N3-dec-2-enoyl-N3-hydroxy-1,3-diaminopropane (MNXM818908; metacycM:CPD-21020), C23H39N4O9, charge -1, SMILES CCCCCCC/C=C/C(=O)N(O)CCCNC(=O)CC(O)(CC(=O)NCCC([NH3+])C(=O)[O-])C(=O)[O-]
EC numbers: 6.3.2

The same reaction in each source database:
- MetaCyc RXN-19512: N5-2,4-diaminobutanoate-N1-citryl-N3-dec-2-enoyl-N3-hydroxy-1,3-diaminopropane + 2-oxoglutarate + ATP => baumannoferrin A + AMP + diphosphate + H+
- ModelSEED rxn44367: ATP + 2-Oxoglutarate + N5-2,4-diaminobutanoate-N1-citryl-N3-dec-2-enoyl-N3-hydroxy-1,3-diaminopropane = PPi + AMP + 2 H+ + baumannoferrin A
